L-tryptophan degradation via pyruvate pathway in Histophilus somni (strain 2336) (Haemophilus somnus)

Class: Amino-acid degradation

Sub-pathway: indole and pyruvate from L-tryptophan
Step 1 of 1: Tryptophanase, gene tnaA (HSM_1270), UniProt B0UTZ3, EC 4.1.99.1
  L-tryptophan + H2O = indole + pyruvate + NH4(+) [RHEA:19553]
  Cofactors: pyridoxal 5'-phosphate
  Evidence for the pathway: by sequence model
